Text mining of the figure suggests these Homo sapiens genes: PRPS1, AIR, ADSL, GMPS

Caption: The de novo purine biosynthesis pathway. Enzymes associated with pathology are underlined. The steps encoded by the GART gene are indicated. Abbreviations are: R-5-P, ribose-5-phosphate; PRPP, phosphoribosylpyrophosphate; PRA, phosphoribosylamine; GAR, phosphoribosylglycinamide; FGAR, phosphoribosylformylglycinamide; FGAM, phosphoribosylformylglycineamidine; AIR, phosphoribosylaminoimidazole; CAIR, phosphoribosylaminoimidazole- carboxylate; SAICAR, phosphoribosylsuccinylaminoimidazole; AICAR, phosphoribosylaminoimidazolecarboaxamide; FAICAR, phosphoribosylformylaminoimidazolecarboxamide; IMP, inosine monophosphate; SAMP, adenylosuccinate; XMP, xanthosine monophosphate; AMP, adenosine monophosphate; GMP, guanosine monophosphate. Pathway enzymes are: (1) PRAT, phosphoribosylamidotransferase; (2) GARS, GAR synthetase; (3) GART, GAR transformylase; (4) FGARAT, FGAR amidotransferase; (5) AIRS, AIR synthetase; (6) AIRC, AIR carboxylase; (7) SAICARS, SAICAR synthetase; (8) and (12) ADSL, adenylosuccinate lyase; (9) AICART, AICAR transformylase; (10) IMPS, IMP synthetase; SAMPS, SAMP synthetase; IMPDH, IMP dehydrogenase; GMPS, GMP synthetase. PRPS1, phosphoribosylpyrophosphate synthase 1
Paper: Mutations in the Chinese hamster ovary cell GART gene of de novo purine synthesis. Aaron J. Knox, et al. Gene. ;429(1-2):23-30. PMC2643067, Fig. 1
Pathway figure: De novo purine biosynthesis pathway
